Caldwell2019 - The Vicodin abuse problem (BioModels BIOMD0000000840)

Publication: PMID 31513802
Annotated as: NCIT:C16522

This is a mathematical model of Vicodin use and abuse used to investigate methods of combating Vicodin abuse in a population of patients who have obtained the drug through prescription. Mathematical descriptions of transitions through acute, chronic, abusive, and in-treatment populations are included.

Compartments: compartment (size 1) NCIT:C17005

Species
- M: initial 3.76e+07; NCIT:C14140
- C1: initial 5.64e+06; NCIT:C14141
- C2: initial 3.76e+06; NCIT:C14141
- A: initial 2e+06; NCIT:C16522
- T: initial 700000; EFO:0000727

Reactions
1. New_Vicodin_Prescriptions: (nothing) => M
   modifier: A
   rate = compartment * Function_for_New_Vicodin_Prescriptions(lambda, rho, A)
   NCIT:C28180
2. Vicodin_Use_Transition_Acute_Chronic: M => C1
   rate = compartment * alpha_1 * M
   NCIT:C14141
3. Vicodin_Use_Transition_Cessation: M => (nothing)
   rate = compartment * alpha_2 * M
   NCIT:C61497
4. Vicodin_Use_Transition_Chronic_Abuse: C2 => A
   rate = compartment * delta * C2
   NCIT:C16522
5. Vicodin_Use_Transition_Chronic_Exit: C1 => (nothing)
   rate = compartment * beta * C1
   NCIT:C61497
6. Vicodin_Use_Transition_Chronic: C1 => C2
   rate = compartment * delta * C1
   NCIT:C14141
7. Vicodin_Use_Transition_Chronic2_Exit: C2 => (nothing)
   rate = compartment * beta * C2
   NCIT:C61497
8. Vicodin_Use_Transition_Abuse_Treatment_Exit: A => T
   rate = compartment * epsilon * A
   NCIT:C3479, NCIT:C61497, NCIT:C70742
9. Vicodin_Use_Transition_Abuse_Relapse_Linear: T => A
   rate = compartment * gamma_1 * T
   EFO:0004952
10. Vicodin_Use_Transition_Abuse_Relapse_Nonlinear: T => A
   rate = compartment * Function_for_Vicodin_Use_Transition_Abuse_Relapse_Nonlinear(gamma_3, A, T)
   EFO:0004952
11. Vicodin_Use_Transition_Treatment_Succesful: T => (nothing)
   rate = compartment * gamma_2 * T
   NCIT:C25362, EFO:0000727

Functions
- Function_for_Vicodin_Use_Transition_Abuse_Relapse_Nonlinear(gamma_3, A, T) = gamma_3 * A * T
- Function_for_New_Vicodin_Prescriptions(lambda, rho, A) = lambda / (1 + rho * A)

Parameters
lambda = 3e+06; rho = 1e-06; alpha_1 = 0.22; alpha_2 = 0.45; beta = 0.14; delta = 0.05; epsilon = 0.03; gamma_1 = 0.24; gamma_2 = 0.293; gamma_3 = 8e-10